Biologic and Clinical Perspectives on Thyroid Cancer
Biologic and Clinical Perspectives on Thyroid Cancer. James A. Fagin, et al. N Engl J Med. ;375(11):1054-1067. PMC5512163, F2

Panel A shows that papillary thyroid carcinomas have mutually exclusive activating mutations in BRAF, RAS, and RTK. The photomicrographs show hematoxylin and eosin–stained slides of the indicated variants of papillary thyroid carcinoma. Mutant RTKs, RAS, and BRAF activate mitogen−activated protein kinase (MAPK) signaling but do so to different degrees. The symbol > indicates more frequent than. The signaling output driven by BRAF V600E is highest, because this oncoprotein signals as a monomer and is unresponsive to the negative−feedback effects of activated ERK on upstream inputs into the pathway.– By contrast, the MAPK−signaling flux that is evoked by fusion RTK proteins or by mutated RAS is dampened by negative feedback. The expression of genes that is required for iodide uptake and metabolism, which are hallmarks of the differentiated state of thyroid follicular cells, is inhibited by MAPK signaling. This is consequential, because responsiveness to radioiodine therapy requires preservation of thyroid−differentiated function. The weight of the lines and arrows indicates the magnitude of the flux through the MAPK pathway and the transcriptional activities, respectively. The term mTOR denotes mammalian target of rapamycin, and PI3K phosphatidylinositol 3−kinase. Panel B (left side) shows that the MAPK kinase (MEK) inhibitor selumetinib decreases extracellular signal−regulated kinase (ERK) activation and restores expression of the sodium iodide transporter (NIS) and other thyroid differentiation genes in mice with Braf V600E–driven papillary thyroid carcinoma. The insets on the right side of Panel B are fused iodine−124 positron−emission tomographic–computed tomographic images showing the restoration of iodine−124 uptake with selumetinib treatment in a patient with radioiodine−refractory lung metastases of thyroid cancer. Adapted, with permission, from Ho et al.

Possible Homo sapiens genes, matched automatically to the figure's text: BRAF, TAL1, RET, NTRK1, NTRK3, MTOR
Possible Mus musculus genes, matched automatically to the figure's text: Braf, ras, Tal1, Ret, Ntrk1, Ntrk3, Nras, Mtor
